An enzyme class
Reactions measured:
- H2O + Coenzyme A <-> Adenosine 3',5'-bisphosphate + 4'-Phosphopantetheine
- H2O + CoA-disulfide <-> Adenosine 3',5'-bisphosphate + CoA-4'-Phosphopantetheine disulfide
- H2O + 8-oxo-dGTP <-> Diphosphate + 8-oxo-dGMP
- H2O + dGTP <-> dGMP + Diphosphate
- H2O + dATP <-> dAMP + Diphosphate
- H2O + dTTP <-> dTMP + Diphosphate
- H2O + 8-oxo-GTP <-> Diphosphate + 8-oxo-GMP
- NADH + H2O <-> AMP + Reduced nicotinamide nucleotide
- H2O + P1,P4-Bis(5'-adenosyl) tetraphosphate <-> ATP + AMP
- H2O + Bis(5'-adenosyl) pentaphosphate <-> ATP + ADP
- H2O + 8-oxo-dGDP <-> Phosphate + 8-oxo-dGMP
- H2O + 8-oxo-GDP <-> Phosphate + 8-oxo-GMP
- H2O + GTP <-> Diphosphate + GMP
- H2O + GDP <-> Phosphate + GMP
- H2O + dGDP <-> Phosphate + dGMP
- H2O + dADP <-> Phosphate + dAMP
- H2O + dCDP <-> Phosphate + dCMP
- H2O + dTDP <-> Phosphate + dTMP
- H2O + dCTP <-> dCMP + Diphosphate

EC 3.6.1.55, 8-oxo-dGTP diphosphatase (SABIO-RK enzyme)
Other names: 7,8-dihydro-8-oxoguanine triphosphatase; 8-oxo-dGTPase; 7,8-dihydro-8-oxo-dGTP pyrophosphohydrolase
Class: Hydrolases > Acting on acid anhydrides > In phosphorous-containing anhydrides